A drug

## Properties
- Formula: C11H17N3O3S
- Exact mass: 271.0991
- Mol weight: 271.34

## Efficacy
- Antidiabetic, Hypoglycemic, Sulfonylurea receptor agonist

## Targets
- ABCC8 (SUR1)

## Pathways of the targets
- ABC transporters (hsa02010)
- Insulin secretion (hsa04911)
- Type II diabetes mellitus (hsa04930)

## Class
- Antidiabetic agent
- DG01508  Sulfonylurea receptor agonist
- DG01734  Sulfonylurea
- DG02044  Hypoglycemic agent
- DG01734  Sulfonylurea

Name of this drug: Carbutamide (INN)
KEGG drug D02425
Also called: Invenol (TN)

## Classification
- Anatomical Therapeutic Chemical (ATC) classification > A ALIMENTARY TRACT AND METABOLISM > A10 DRUGS USED IN DIABETES > A10B BLOOD GLUCOSE LOWERING DRUGS, EXCL. INSULINS > A10BB Sulfonylureas > A10BB06 Carbutamide
- Drug groups > Antidiabetic agent > DG01508  Sulfonylurea receptor agonist > DG01734  Sulfonylurea
- Drug groups > Antidiabetic agent > DG02044  Hypoglycemic agent > DG01734  Sulfonylurea
- Target-based classification of drugs > Transporters > ABC transporters > ABCC subfamily > ABCC8 (SUR1)

## Comment
- Sulfonylurea
- ATC code: A10BB06

## Cross-references
- CAS: 339-43-5
- PubChem: 7849483
- LigandBox: D02425
- J-GLOBAL: J5.684G
